Equilin
organism not stated, Comparative Toxicogenomics Database, MeSH D004857

Equilin results in decreased activity of protein:
- HSD17B1 (PMID 21138273)

Effects on cell and tissue processes:
- Equilin results in increased positive regulation of intracellular estrogen receptor signaling pathway (PMID 30192161)
